# Cell division protein FtsL (ftsL, b0083, UniProt P0AEN4)

Organism: Escherichia coli K-12 MG1655
General function: FtsZ-dependent cytokinesis
Specific function: Essential cell division protein. May link together the upstream cell division proteins, which are predominantly cytoplasmic, with the downstream cell division proteins, which are predominantly periplasmic. Can also mediate Zn(2+)-sensitivity probably by increasing the permeability of the inner membrane.

## Gene Ontology
Function: cell division site; FtsZ-dependent cytokinesis; integral component of plasma membrane